GYS1 deficiency in glycogen biosynthesis
KEGG network element N00715, Homo sapiens
Type: Variant

Definition
Glc-1P -- UGP2 >> GYS1*

Steps
1) Glc-1P (D-Glucose 1-phosphate) is processed by UGP2.
2) The mutant GYS1* fails to act on the product of UGP2.

Variants
* 2997v1 (GYS1*)  GYS1 deficiency

Metabolites
* D-Glucose 1-phosphate (C00103)

Genes
* UGP2; UDP-glucose pyrophosphorylase 2 (GeneID 7360)
* GYS1; glycogen synthase 1 (GeneID 2997)

Network maps
* Glycogen metabolism (nt06017)

Diseases
* Glycogen storage disease (H00069)
* Glycogen storage disease type 0b (H01949)

References
* Kollberg G et al. Cardiomyopathy and exercise intolerance in muscle glycogen storage disease 0. N Engl J Med 357:1507-14 (2007) doi:10.1056/NEJMoa066691
